Pathway: 2-deoxy-D-ribose 1-phosphate degradation
Organism: Salmonella paratyphi A (strain ATCC 9150 / SARB42)

Class: Carbohydrate degradation

Sub-pathway: D-glyceraldehyde 3-phosphate and acetaldehyde from 2-deoxy-alpha-D-ribose 1-phosphate
Step 1 of 2: Phosphopentomutase, gene deoB (SPA4383), UniProt Q5PK21, EC 5.4.2.7
  2-deoxy-alpha-D-ribose 1-phosphate = 2-deoxy-D-ribose 5-phosphate [RHEA:27658]
  alpha-D-ribose 1-phosphate = D-ribose 5-phosphate [RHEA:18793]
  Cofactors: Mn(2+)
  Location: Cytoplasm
  Function: Isomerase that catalyzes the conversion of deoxy-ribose 1-phosphate (dRib-1-P) and ribose 1-phosphate (Rib-1-P) to deoxy-ribose 5-phosphate (dRib-5-P) and ribose 5-phosphate (Rib-5-P), respectively.
  Evidence for the pathway: by sequence model
